Spermine synthase (gene SMS, UniProt Q3SZA5, BMDBP00126)

Organism: Bos taurus
Type: enzyme
EC: 2.5.1.22
General function: Amino acid transport and metabolism
Specific function: Catalyzes the production of spermine from spermidine and decarboxylated S-adenosylmethionine (dcSAM).

Associated metabolites:
S-Adenosylmethioninamine; 5'-Methylthioadenosine; Spermine; Spermidine

Pathways:
Amine and polyamine biosynthesis; Spermine biosynthesis; Spermine from spermidine: step 1/1